Automatic matches of the figure's words to Homo sapiens gene names (unchecked): ADRB2, CXCL10, CXCL11, CXCL12, CXCL13, CXCL14, CXCL9, PF4, CXCL1, CXCL2, CXCL3, CXCL5, CXCL6, CXCL8, PPBP, CD8A, CD8B, ZMYM2, PAMR1, DTL, CALCA, S100A12, FGFR3

Caption: Neuroimmune crosstalk in tumor progression: neural regulation of immunity via neurotransmitter and reflex pathways. The nervous system regulates antitumor immunity through neuroendocrine pathways (e.g., the HPA axis and sympathetic β‐adrenergic signaling), neural reflexes (vagus‐mediated anti‐inflammatory arcs), and direct neurotransmitter interactions (norepinephrine induces T‐cell exhaustion via PD‐1, acetylcholine suppresses inflammation but promotes colorectal cancer, and sensory neuron‐derived CGRP accelerates melanoma)
Paper: Cancer Neuroscience: Decoding Neural Circuitry in Tumor Evolution for Targeted Therapy. Mengyu Yuan, et al. Adv Sci (Weinh). 2025 Oct;12(38). PMC12520486, F5
Pathway figure: Neuroimmune crosstalk in tumor progression: neural regulation of immunity via neurotransmitter and reflex pathways
